MIBiG BGC0002487: staphylopine

Organism: Staphylococcus aureus subsp. aureus Mu50 (NCBI taxon 158878)
Biosynthetic class: other
Locus: BA000017.4, positions 2598076-2607334
Annotation: completeness unknown, quality questionable.

Compounds
staphylopine: SMILES CC(N[C@@H](CCN[C@H](CC1=CN=C[NH]1)C(=O)O)C(=O)O)C(=O)O; database ids npatlas:NPA032835

Genes, in cluster order
SAV2462 (BAB58624.1; 397 aa, - strand): antibiotic resistance protein. predicted role: transport
SAV2463 (BAB58625.1; 249 aa, - strand): oligopeptide transporter putative ATPase domain. predicted role: transport
SAV2464 (BAB58626.1; 271 aa, - strand): oligopeptide transporter putative ATPase domain. predicted role: transport
SAV2465 (BAB58627.1; 289 aa, - strand): oligopeptide transporter putative membrane permease domain. predicted role: transport
SAV2466 (BAB58628.1; 311 aa, - strand): oligopeptide transporter putative membrane permease domain. predicted role: transport
SAV2467 (BAB58629.1; 532 aa, - strand): oligopeptide transporter putative substrate binding domain. predicted role: transport
SAV2468 (BAB58630.1; 433 aa, - strand): conserved hypothetical protein. predicted role: biosynthetic; domains CntM
SAV2469 (BAB58631.1; 272 aa, - strand): conserved hypothetical protein. predicted role: biosynthetic; domains CntL
SAV2470 (BAB58632.1; 273 aa, - strand): similar to diaminopimelate epimerase

References: PMID 32817386